EC 1.1.1.389: 2-dehydro-3-deoxy-L-galactonate 5-dehydrogenase (BRENDA)
Reaction: 2-dehydro-3-deoxy-L-galactonate + NAD+ = 3-deoxy-D-glycero-2,5-hexodiulosonate + NADH + H+
Class: Oxidoreductases > Acting on the CH-OH group of donors > With NAD+ or NADP+ as acceptor
Synonyms: 2-keto-3-deoxy-L-galactonate 5-dehydrogenase
MetaCyc pathways: 3,6-anhydro-alpha-L-galactopyranose degradation

Protein in Postechiella marina / Pseudoalteromonas atlantica / Streptomyces coelicolor: studied in [Lee 2014]
Natural substrates and products in Postechiella marina / Pseudoalteromonas atlantica / Streptomyces coelicolor: 2-dehydro-3-deoxy-L-galactonate + NAD+ -> 2,5-didehydro-3-deoxy-L-galactonate + NADH + H+ [Lee 2014]
Cofactors in Postechiella marina / Pseudoalteromonas atlantica / Streptomyces coelicolor: NAD+ [Lee 2014]
Cloning in Postechiella marina / Pseudoalteromonas atlantica / Streptomyces coelicolor: expressed in Escherichia coli BL21 CodonPlus (DE3)-RIL cells [Lee 2014]
Purification in Postechiella marina / Pseudoalteromonas atlantica / Streptomyces coelicolor: Ni-NTA column chromatography [Lee 2014]
Names used in Postechiella marina / Pseudoalteromonas atlantica / Streptomyces coelicolor: 2-keto-3-deoxy-L-galactonate 5-dehydrogenase [Lee 2014]

Protein in Vibrio sp.: studied in [Lee 2015]
Natural substrates and products in Vibrio sp.: 2-dehydro-3-deoxy-L-galactonate + NAD+ -> 2,5-didehydro-3-deoxy-L-galactonate + NADH + H+ [Lee 2015]; no activity with 2-dehydro-3-deoxy-D-galactonate [Lee 2015]
Cofactors in Vibrio sp.: NAD+ [Lee 2015]
Cloning in Vibrio sp.: expressed in Escherichia coli [Lee 2015]

Protein in Postechiella marina M091 / Pseudoalteromonas atlantica T6c / Streptomyces coelicolor A3(2): studied in [Lee 2014]
Natural substrates and products in Postechiella marina M091 / Pseudoalteromonas atlantica T6c / Streptomyces coelicolor A3(2): 2-dehydro-3-deoxy-L-galactonate + NAD+ -> 2,5-didehydro-3-deoxy-L-galactonate + NADH + H+ [Lee 2014]

References:
[Lee 2014] Lee, S.B.; Cho, S.J.; Kim, J.A.; Lee, S.Y.; Kim, S.M.; Lim, H.S. Metabolic pathway of 3,6-anhydro-L-galactose in agar-degrading microorganisms (2014), Biotechnol. Bioprocess Eng., 19, 866-878.
[Lee 2015] Lee, S.B. Unusual metabolism of 3,6-anhydro-L-galactose in Vibrio sp. EJY3 and in E. coli containing two Vibrio sp. EJY3 genes (2015), Biotechnol. Bioprocess Eng., 20, 714-717.